Pathway figure: HPV modulation of the STAT5 signalling pathway
Paper: Manipulation of JAK/STAT Signalling by High-Risk HPVs: Potential Therapeutic Targets for HPV-Associated Malignancies. Ethan L. Morgan, et al. Viruses. 2020 Sep;12(9):977. PMC7552066, F7
Candidate Homo sapiens genes, from OCR of the figure and alias matching: EPO, IL3RA, EGFR, JAK1, JAK2, JAK3, TYK2, STAT5A, KLF13, PDZRN3, FBXW7

Caption: HPV modulation of the STAT5 signalling pathway. Diagram of STAT5 signalling. The interaction of the HPV proteins is highlighted. (a) HPV E7 activates STAT5 via the inhibition of FBWX7-induced KLF13 degradation. (b) HPV E6 induces STAT5 activation via the E6-AP mediated degradation of PDZRN3. (c) HPV E5, E6 and E7 can all induce EGFR signalling, which leads to downstream STAT5 activation. The effect of viral infection and the HPV genome is not included in the figure but is discussed in the text. IL, interleukin; EGF, epidermal growth factor; EGFR, EGF receptor; EPO, erythropoietin; SFKs, Src family kinases; KLF13, Krϋppel-like factor 13; FBXW7, F-box/WD repeat-containing protein 7; E6-AP, E6-associated protein; GAS, gamma interferon activation site. Figure created using BioRENDER.com.
